Pathway figure: HDL promotes regression
Paper: Macrophages, dendritic cells, and regression of atherosclerosis. Jonathan E. Feig, et al. Front Physiol. 2012;3:286. PMC3429058, F1
Text mining of the figure suggests these Homo sapiens genes: ABCA1, CCL19, CCR7, CD36

Caption: HDL promotes regression. (1) Oxidation (2) Diapedesis (3) Foam Cell formation (4) RCT (5–6) Macrophage Egress from Lesion to Lumen and Adventitia, respectively. HDL can inhibit processes 1–3 (red arrows) and promote 4–6 (green arrows). Macrophage egress can occur through the upregulation of CCR7 via activation of the sterol regulatory element binding protein (SREBP) pathway.
